Pathway: glycine biosynthesis
Organism: Pyrococcus horikoshii (strain ATCC 700860 / DSM 12428 / JCM 9974 / NBRC 100139 / OT-3)

Class: Amino-acid biosynthesis

Sub-pathway: glycine from L-serine
Step 1 of 1: Serine hydroxymethyltransferase, gene glyA (PH1654), UniProt O59347, EC 2.1.2.-
  Cofactors: pyridoxal 5'-phosphate
  Location: Cytoplasm
  Function: Catalyzes the reversible interconversion of serine and glycine with a modified folate serving as the one-carbon carrier. Also exhibits a pteridine-independent aldolase activity toward beta-hydroxyamino acids, producing glycine and aldehydes, via a retro-aldol mechanism.
  Evidence for the pathway: by sequence model
